Possible Homo sapiens genes, matched automatically to the figure's text: MICE, NEDD4, HDAC5, HDAC7, HDAC4, KLF15, PAX7, MTOR

Caption: Diagram shows the main signaling pathways regulated by obestatin in skeletal muscle. The ERK1/2 signaling node regulates myoblast proliferation. The Akt pathway regulates the complex differentiation program and the protein synthesis. Muscle fiber-type determination is delineated by Mef2 and PGC-1α. Additionally, obestatin inhibits FoxO activity in multiple ways. It promotes the post-translational modification of FoxO proteins, including their phosphorylation by Akt, and modifies FoxO protein levels via NEDD4-dependent ubiquitination of KLF15. Figure created using BioRender
Paper: Obestatin: canonical and unexpected functions. Icia Santos-Zas, et al. Rev Endocr Metab Disord. 2026 Mar 5;27(2). PMC13167870, F2
Pathway figure: Diagram shows the main signaling pathways regulated by obestatin in skeletal muscle
